# NDP
Organism: Homo sapiens
Identifier: Q00604
Protein name: Norrin

Regulation collected from pathway and interaction resources:
- AR (Androgen receptor) regulates transcription of NDP [HTRIdb; PMID 20610535]
- Binding partners, no direction known: NDP [HINT, HPRD; PMID 26158506, 9407136]

Intercellular roles and location: extracellular, intracellular, ligand, receptor, secreted
SignaLink pathways: WNT